EC 1.14.13.109: abieta-7,13-dien-18-ol hydroxylase (BRENDA)
Synonyms: abieta-7,13-dien-18-ol hydroxylase, abietadienol/abietadienal oxidase, CYP720B1, CyPA, CYPA1, CYPA2, CyPB, CYPC, CYPD, PtAO